Gene expression of IL2 by AP-1 ( CD4 T cell receptor signaling (JNK cascade) )
Source: INOH, through Pathway Commons. Organism: Homo sapiens.
These relations were computed from reaction records, so a cited paper may support only one of the underlying steps. Where INOH names a whole class, such as kinases, every member is listed, tested or not.

Network:
Found in complexes with one another: FOS, JUN [PMID 7816143, 8628277, 9334186, 9443941, 9510247, 9732876 and 8 more].
Found in complexes with one another: FOSB, JUN [PMID 11094261].
Found in complexes with one another: FOSL1, JUN [PMID 11094261].
Found in complexes with one another: FOSL2, JUN [PMID 11094261].

Genes (5): FOS, FOSB, FOSL1, FOSL2, JUN